Reaction: Photon (540nm-560nm) [side 1] + (3Z)-Phycocyanobilin [side 2] = Excited phycocyanin [side 2]
Not balanced or not checked. Transport between compartments.
Compounds:
- Photon (540nm-560nm) (MNXM1093987; biggM:photon550)
- (3Z)-Phycocyanobilin (MNXM1094002; biggM:phycy)
- Excited phycocyanin (MNXM1094003; biggM:phycy_exc)

The same reaction in each source database:
- BiGG: Excited phycocyanin [cytosol] = (3Z)-Phycocyanobilin [cytosol] + Photon (540nm-560nm) [extracellular]

Names: Photon absorption (540nm-560nm)

Source identifiers: BiGG PHOA550um
MetaNetX MNXR160692
